Reaction: diphosphate (MNXM11) + cyclosativene (MNXM16977) = (2E,6E)-farnesyl diphosphate (MNXM1363833)
Mass and charge balanced.
Compounds:
- diphosphate (MNXM11; chebi:33019), HO7P2, charge -3, SMILES [H]OP(=O)([O-])OP(=O)([O-])[O-]
- cyclosativene (MNXM16977; metacycM:CPD-8763), C15H24, charge 0, SMILES CC(C)C1CCC2(C)C3CC4C(C13)C42C
- (2E,6E)-farnesyl diphosphate (MNXM1363833; chebi:175763), C15H25O7P2, charge -3, SMILES CC(C)=CCC/C(C)=C/CC/C(C)=C/COP(=O)([O-])OP(=O)([O-])[O-]

The same reaction in each source database:
- MetaCyc: (2E,6E)-farnesyl diphosphate => cyclosativene + diphosphate
- ModelSEED: Farnesyldiphosphate = PPi + H+ + cyclosativene

Names: RXN-8573.c
EC numbers: 4.2.3; 4.2.3.-
Source identifiers: MetaCyc RXN-8573, ModelSEED rxn25010
MetaNetX MNXR122381
